ccl19a.1 (ZFIN:ZDB-GENE-060526-181)
GO-CAM causal activity model. Organism: Danio rerio.

Annotated activities:
- ccl19a.1 acts causally upstream of or within dorsal/ventral pattern formation [genetic interaction: PMID 23055828]